RHEA:78663: gamma-lactone-2-keto[5.5.5.5]fenestrane + NADPH + O2 + H(+) = penifulvin A + NADP(+) + H2O

Left side:
- gamma-lactone-2-keto[5.5.5.5]fenestrane [γ-lactone-2-keto[5.5.5.5]fenestrane]: CHEBI:229524; formula C15H20O3, charge 0; SMILES CC1(C)C[C@]2(C)CC(=O)C3OC(=O)[C@@H]4CC[C@@H]1[C@]342
- NADPH [NADPH(4−)]: CHEBI:57783; formula C21H26N7O17P3, charge -4; SMILES NC(=O)C1=CN([C@@H]2O[C@H](COP(=O)([O-])OP(=O)([O-])OC[C@H]3O[C@@H](n4cnc5c(N)ncnc54)[C@H](OP(=O)([O-])[O-])[C@@H]3O)[C@@H](O)[C@H]2O)C=CC1
- O2 [dioxygen]: CHEBI:15379; formula O2, charge 0; SMILES O=O
- H(+) [hydron]: CHEBI:15378; formula H, charge 1; SMILES [H+]
Right side:
- penifulvin A: CHEBI:209256; formula C15H20O4, charge 0; SMILES CC1(C)C[C@]2(C)CC(=O)O[C@H]3OC(=O)[C@@H]4CC[C@@H]1[C@]342
- NADP(+) [NADP(3−)]: CHEBI:58349; formula C21H25N7O17P3, charge -3; SMILES NC(=O)c1ccc[n+]([C@@H]2O[C@H](COP(=O)([O-])OP(=O)([O-])OC[C@H]3O[C@@H](n4cnc5c(N)ncnc54)[C@H](OP(=O)([O-])[O-])[C@@H]3O)[C@@H](O)[C@H]2O)c1
- H2O [water]: CHEBI:15377; formula H2O, charge 0; SMILES O
Reaction SMILES (left to right): [H][C@]12CC[C@H]3C(=O)OC4C(=O)C[C@@](C)(CC1(C)C)[C@@]432.NC(=O)C1=CN([C@@H]2O[C@H](COP(=O)([O-])OP(=O)([O-])OC[C@H]3O[C@@H](N4C=NC5=C4N=CN=C5N)[C@H](OP(=O)([O-])[O-])[C@@H]3O)[C@@H](O)[C@H]2O)C=CC1.O=O.[H+]>>CC1(C)C[C@]2(C)CC(=O)O[C@H]3OC(=O)[C@@H]4CC[C@@H]1[C@]342.NC(=O)C1=CC=C[N+]([C@@H]2O[C@H](COP(=O)([O-])OP(=O)([O-])OC[C@H]3O[C@@H](N4C=NC5=C4N=CN=C5N)[C@H](OP(=O)([O-])[O-])[C@@H]3O)[C@@H](O)[C@H]2O)=C1.[H]O[H]
Status: approved, chemically balanced.

Enzymes curated in Swiss-Prot (1 proteins, 1 organisms):
- Penicillium patulum (Penicillium griseofulvum): peniC, Baeyer-Villiger monooxygenase peniC (A0A516F3Z6; physiological direction left-to-right; experimental; PMID:30908782)

Literature: PMID:30908782
